Curated chemical-gene interactions, Comparative Toxicogenomics Database
Organism: Homo sapiens

The compound results in increased secretion of protein:
- CCK, NTS (PMID 18303078)

Interactions in context:
- Orlistat inhibits the reaction [the compound results in increased secretion of CCK protein] (PMID 18303078)
- Orlistat inhibits the reaction [the compound results in increased secretion of NTS protein] (PMID 18303078)

Compound: Fats (MeSH D005223)
